Target: ESR1 (part 2 of 2)
Organism: Homo sapiens
Identifier: P03372
Protein name: Estrogen receptor

Regulation collected from pathway and interaction resources:
- FOXA1 (Hepatocyte nuclear factor 3-alpha) induces transcription of ESR1 [DoRothEA-A, GEREDB, PAZAR, ReMap, TRRUST, DoRothEA confidence A; PMID 20501593, 21572391, 24290378]
- GATA3 (Trans-acting T-cell-specific transcription factor GATA-3) induces transcription of ESR1 [ExTRI, PAZAR, ReMap, TRRUST, DoRothEA confidence A; PMID 17616709, 20068169, 20130088]
- MECP2 (Methyl-CpG-binding protein 2) represses transcription of ESR1 [FANTOM4, SIGNOR, TRRUST, DoRothEA confidence A; PMID 15870696, 21655924, 23242655]
- MYC (Myc proto-oncogene protein) induces transcription of ESR1 [ExTRI, KEGG; PMID 15073177, 19095746, 23145106]
- NCOR1 (Nuclear receptor corepressor 1) represses transcription of ESR1 [ExTRI, TRRUST; PMID 20101232, 22622808, 9702189]
- TFAP2A (Transcription factor AP-2-alpha) induces transcription of ESR1 [ExTRI, IntAct, ReMap, DoRothEA confidence B; PMID 10497269, 19458056, 9850080]
- XBP1 (X-box-binding protein 1) induces transcription of ESR1 [GEREDB, TRRUST, DoRothEA confidence D; PMID 12954762, 15487507, 15882996]
- BRCA1 (Breast cancer type 1 susceptibility protein) induces transcription of ESR1 [NTNU.Curated, TRRUST; PMID 18000219, 20060929]
- FOXM1 (Forkhead box protein M1) induces transcription of ESR1 [DoRothEA-A, ExTRI, GEREDB, IntAct, NTNU.Curated, PAZAR, ReMap, TFe, DoRothEA confidence A; PMID 16809346, 17875680]
- POU2F1 (POU domain, class 2, transcription factor 1) induces transcription of ESR1 [ExTRI, NTNU.Curated; PMID 18000219, 20215511]
- STAT5B (Signal transducer and activator of transcription 5B) induces transcription of ESR1 [ExTRI, KEGG, RegNetwork, TFactS, TRED, TRRUST, DoRothEA confidence A; PMID 11682625, 11731618]
- TWIST1 (Twist-related protein 1) represses transcription of ESR1 [ExTRI, IntAct, NTNU.Curated, TRRUST, DoRothEA confidence A; PMID 22056872, 22457607]
- AIP (AH receptor-interacting protein) represses transcription of ESR1 [SIGNOR; PMID 21984905]
- ARNT (Aryl hydrocarbon receptor nuclear translocator) induces transcription of ESR1 [ReMap, TRRUST, DoRothEA confidence B; PMID 17991765]
- BARD1 (BRCA1-associated RING domain protein 1) induces transcription of ESR1 [TRRUST; PMID 20060929]
- BARX2 (Homeobox protein BarH-like 2) induces transcription of ESR1 [TRRUST, DoRothEA confidence D; PMID 16636675]
- CREB1 (Cyclic AMP-responsive element-binding protein 1) induces transcription of ESR1 [Pavlidis2021; PMID 20023170]
- FOXE1 (Forkhead box protein E1) represses transcription of ESR1 [ExTRI, NTNU.Curated; PMID 22521644]
- FOXP3 (Forkhead box protein P3) regulates transcription of ESR1 [HTRIdb; PMID 20554955]
- GATA1 (Erythroid transcription factor) induces transcription of ESR1 [ExTRI, NTNU.Curated; PMID 12659635]
- HDAC7 (Histone deacetylase 7) represses transcription of ESR1 [TRRUST; PMID 21078666]
- HDAC9 (Histone deacetylase 9) represses transcription of ESR1 [TRRUST; PMID 19185986]
- HIF1A (Hypoxia-inducible factor 1-alpha) induces transcription of ESR1 [ExTRI, ReMap, RegNetwork, TRED, DoRothEA confidence B; PMID 21458421]
- KDM4B (Lysine-specific demethylase 4B) regulates transcription of ESR1 [TRRUST; PMID 23723241]
- LEF1 (Lymphoid enhancer-binding factor 1) represses transcription of ESR1 [GOA, TRRUST, DoRothEA confidence D; PMID 18794125]
- LMO4 (LIM domain transcription factor LMO4) induces transcription of ESR1 [TRRUST; PMID 16288053]
- NKX3-1 (Homeobox protein Nkx-3.1) represses transcription of ESR1 [GOA, TRRUST, DoRothEA confidence D; PMID 18794125]
- NR2E3 (Photoreceptor-specific nuclear receptor) induces transcription of ESR1 [ExTRI, NTNU.Curated, SIGNOR, TRRUST, DoRothEA confidence D; PMID 22174013]
- NR3C1 (Glucocorticoid receptor) represses transcription of ESR1 [ExTRI, NTNU.Curated; PMID 12130562]
- PIAS3 (E3 SUMO-protein ligase PIAS3) induces transcription of ESR1 [TRRUST; PMID 22174013]
- RBFOX2 (RNA binding protein fox-1 homolog 2) represses transcription of ESR1 [GOA; PMID 11875103]
- RUNX2 (Runt-related transcription factor 2) represses transcription of ESR1 [DoRothEA-A, ExTRI, HTRI, HTRIdb, NTNU.Curated, TFactS, TRRUST, DoRothEA confidence A; PMID 17350616]
- SNAI2 (Zinc finger protein SNAI2) represses transcription of ESR1 [SIGNOR; PMID 20509143]
- STAT1 (Signal transducer and activator of transcription 1-alpha/beta) induces transcription of ESR1 [ExTRI, KEGG, PAZAR, DoRothEA confidence A; PMID 20526365]
- STAT3 (Signal transducer and activator of transcription 3) induces transcription of ESR1 [DoRothEA-A, HTRI, HTRIdb, KEGG, DoRothEA confidence A; PMID 21546410]
- VDR (Vitamin D3 receptor) represses transcription of ESR1 [ExTRI, NTNU.Curated; PMID 23744764]
- ZEB1 (Zinc finger E-box-binding homeobox 1) represses transcription of ESR1 [ExTRI, NTNU.Curated; PMID 23285017]
- ZEB2 (Zinc finger E-box-binding homeobox 2) induces transcription of ESR1 [ExTRI, NTNU.Curated; PMID 24771346]
- hsa-miR-18a-5p targets the mRNA of ESR1 [miRTarBase; PMID 19684618, 19706389, 20080637]
- hsa-miR-22-3p targets the mRNA of ESR1 [miRTarBase, miRecords; PMID 18347104, 19414598, 20180843]
- hsa-miR-206 targets the mRNA of ESR1 [miRTarBase, miRecords; PMID 17312270, 19684618]
- hsa-miR-221 targets the mRNA of ESR1 [miRDeathDB, miRTarBase, miRecords; PMID 18790736, 26236014]
- hsa-miR-222-3p targets the mRNA of ESR1 [miRDeathDB, miRTarBase, miRecords; PMID 18790736, 24498137]
- hsa-miR-145 targets the mRNA of ESR1 [miRDeathDB, miRTarBase; PMID 19730444]
- hsa-miR-145-3p targets the mRNA of ESR1 [miRDeathDB; PMID 19730444]
- hsa-miR-181a-5p targets the mRNA of ESR1 [miRecords; PMID 19684618]
- hsa-miR-181b-5p targets the mRNA of ESR1 [miRecords; PMID 19684618]
- hsa-miR-18b-5p targets the mRNA of ESR1 [miRTarBase; PMID 19684618]
- hsa-miR-193b-3p targets the mRNA of ESR1 [miRTarBase, miRecords; PMID 19684618]
- hsa-miR-19a targets the mRNA of ESR1 [miRTarBase, miRecords; PMID 20080637]
- hsa-miR-19b-3p targets the mRNA of ESR1 [miRTarBase, miRecords; PMID 19706389]
- hsa-miR-20b-5p targets the mRNA of ESR1 [miRTarBase, miRecords; PMID 19706389]
- hsa-miR-219 targets the mRNA of ESR1 [ncRDeathDB; PMID 25423566]
- hsa-miR-219a-1-3p targets the mRNA of ESR1 [ncRDeathDB; PMID 25423566]
- hsa-miR-219a-2-3p targets the mRNA of ESR1 [ncRDeathDB; PMID 25423566]
- hsa-miR-221* targets the mRNA of ESR1 [miRDeathDB; PMID 18790736]
- hsa-miR-222-5p targets the mRNA of ESR1 [miRDeathDB; PMID 18790736]
- hsa-miR-26a-5p targets the mRNA of ESR1 [miRTarBase; PMID 21610700]
- hsa-miR-26b* targets the mRNA of ESR1 [miRTarBase; PMID 26723394]
- hsa-miR-29b targets the mRNA of ESR1 [miRTarBase; PMID 19706389]
- hsa-miR-302c-3p targets the mRNA of ESR1 [miRTarBase, miRecords; PMID 19684618]
- hsa-miR-342-3p targets the mRNA of ESR1 [ncRDeathDB; PMID 23408138]
- hsa-miR-342-5p targets the mRNA of ESR1 [ncRDeathDB; PMID 23408138]
- hsa-miR-375-3p targets the mRNA of ESR1 [ncRDeathDB; PMID 25613180]
- hsa-miR-4463 targets the mRNA of ESR1 [miRTarBase; PMID 32854459]
- hsa-miR-4728-3p targets the mRNA of ESR1 [miRTarBase; PMID 35655761]
- hsa-miR-9 targets the mRNA of ESR1 [miRTarBase; PMID 33106914]
- 5756 acts on ESR1 [Guide2Pharma; PMID 9048584]
- 5757 acts on ESR1 [Guide2Pharma; PMID 9048584]
- 5870 acts on ESR1 [Guide2Pharma; PMID 9048584]
- Small molecules without a cited paper, each acts on ESR1: 104741, 11354606, 11683, 148124, 208908, 2187, 23642301, 23725625, 25227436, 2733526, 3005573, 31703, 3902, 44631912, 448537, 457193, 46220502, 5311128, 5330286, 56649450, 60198, 6279, 6442177, 6445540, 9915743 [CancerDrugsDB]
- HOTAIR acts on ESR1 [ncRDeathDB; PMID 23375982]
- Phosphorylation at Tyr52 by ABL1 [PhosphoSite, SIGNOR, phosphoELM; PMID 20101225]
- Phosphorylation at Ser102 by GSK3B [HPRD, KEA, PhosphoNetworks, PhosphoSite, SIGNOR, phosphoELM; PMID 10949034, 16076840]; MNAT1 [HPRD, KEA, PhosphoSite, phosphoELM; PMID 10949034, 16076840]
- Phosphorylation at Ser104 by GSK3B [BEL-Large-Corpus, HPRD, KEA, PhosphoSite, SIGNOR, phosphoELM; PMID 10428798, 10949034, 16076840, 8308015, 15212693]; MNAT1 [HPRD, KEA, PhosphoSite, phosphoELM; PMID 10428798, 10949034, 16076840, 8308015]; MAPK3 [HPRD, PhosphoSite, SIGNOR, phosphoELM; PMID 17615152, 18372406]; MAPK1 [HPRD, PhosphoSite, REACH, SIGNOR, Sparser, phosphoELM; PMID 17615152, 18372406]; CDK2 [HPRD, PhosphoSite, SIGNOR, dbPTM, phosphoELM; PMID 10428798]; CDK3 [HPRD, PhosphoSite, SIGNOR, phosphoELM; PMID 26202215]; AKT1 [SIGNOR; PMID 11108261]; CCNA2 [SIGNOR; PMID 10428798]; CDK7 [HPRD, PhosphoNetworks, PhosphoSite, phosphoELM]; NLK [PhosphoSite]; MTOR [PhosphoSite]; CDK1 [HPRD, PhosphoSite, phosphoELM]; CDK5 [HPRD, PhosphoSite, phosphoELM]; CDK10 [HPRD, PhosphoSite, phosphoELM]; CDK4 [HPRD, PhosphoSite, phosphoELM]; CDK6 [HPRD, PhosphoSite, phosphoELM]; CDK8 [HPRD, PhosphoSite, phosphoELM]; CDK19 [HPRD, PhosphoSite, phosphoELM]; CDK11B [HPRD, PhosphoSite, phosphoELM]; CDK9 [HPRD, PhosphoSite, phosphoELM]; CDK13 [HPRD, PhosphoSite, phosphoELM]; CDK12 [HPRD, PhosphoSite, phosphoELM]; CDK16 [HPRD, PhosphoSite, phosphoELM]; CDK17 [HPRD, PhosphoSite, phosphoELM]; CDK18 [HPRD, PhosphoSite, phosphoELM]; CDK20 [HPRD, PhosphoSite, phosphoELM]
- Phosphorylation at Ser106 by GSK3B [BEL-Large-Corpus, HPRD, KEA, PhosphoSite, SIGNOR, phosphoELM; PMID 10428798, 10949034, 16076840, 17570479, 8308015, 15212693]; MNAT1 [HPRD, KEA, PhosphoSite, phosphoELM; PMID 10428798, 10949034, 16076840, 8308015]; MAPK3 [HPRD, PhosphoNetworks, PhosphoSite, SIGNOR, phosphoELM; PMID 17615152, 18372406]; MAPK1 [HPRD, PhosphoSite, REACH, SIGNOR, Sparser, phosphoELM; PMID 17615152, 18372406]; CDK2 [HPRD, KEA, PhosphoSite, SIGNOR, dbPTM, phosphoELM; PMID 17570479, 10428798]; CDK3 [HPRD, PhosphoSite, SIGNOR, phosphoELM; PMID 26202215]; AKT1 [SIGNOR; PMID 11108261]; CCNA2 [SIGNOR; PMID 10428798]; CDK7 [HPRD, PhosphoNetworks, PhosphoSite, phosphoELM]; NLK [PhosphoSite]; MTOR [PhosphoSite]; CDK1 [HPRD, PhosphoSite, phosphoELM]; CDK5 [HPRD, PhosphoSite, phosphoELM]; CDK10 [HPRD, PhosphoSite, phosphoELM]; CDK4 [HPRD, PhosphoSite, phosphoELM]; CDK6 [HPRD, PhosphoSite, phosphoELM]; CDK8 [HPRD, PhosphoSite, phosphoELM]; CDK19 [HPRD, PhosphoSite, phosphoELM]; CDK11B [HPRD, PhosphoSite, phosphoELM]; CDK9 [HPRD, PhosphoSite, phosphoELM]; CDK13 [HPRD, PhosphoSite, phosphoELM]; CDK12 [HPRD, PhosphoSite, phosphoELM]; CDK16 [HPRD, PhosphoSite, phosphoELM]; CDK17 [HPRD, PhosphoSite, phosphoELM]; CDK18 [HPRD, PhosphoSite, phosphoELM]; CDK20 [HPRD, PhosphoSite, phosphoELM]
- Dephosphorylation at Ser118 by DUSP22 [DEPOD, SIGNOR; PMID 17384676]
- Phosphorylation at Ser118 by MAPK1 [HPRD, KEA, PhosphoSite, REACH, SIGNOR, Sparser, phosphoELM; PMID 10409727, 10949034, 12093745, 12118371, 15059947, 15461668, 15528270, 16076840, 7491495, 7838153, 9528769, 12466266, 17615152, 18372406]; CDK7 [HPRD, KEA, PhosphoNetworks, PhosphoSite, REACH, SIGNOR, Sparser, phosphoELM; PMID 15461668, 10949034, 12093745, 12118371, 15059947, 15528270, 16076840, 7491495, 7838153, 9528769, 21328450, 23850489, 28423697, 32340192]; GSK3B [BEL-Large-Corpus, HPRD, KEA, PhosphoNetworks, PhosphoSite, REACH, RLIMS-P, SIGNOR, Sparser, phosphoELM; PMID 10949034, 12093745, 12118371, 15059947, 15461668, 15528270, 16076840, 17570479, 7491495, 7838153, 9528769, 15212693, 17609434]; MAPK3 [BEL-Large-Corpus, HPRD, KEA, PhosphoNetworks, PhosphoSite, SIGNOR, phosphoELM; PMID 10949034, 12093745, 12118371, 15059947, 15461668, 15528270, 16076840, 7491495, 7838153, 9528769, 14680484, 15212693, 17615152]; RPS6KA1 [HPRD, KEA, PhosphoSite, phosphoELM; PMID 12093745, 9528769, 10949034, 12118371, 15059947, 15461668, 15528270, 16076840, 7491495, 7838153]; MAPKAPK2 [KEA; PMID 10949034, 12093745, 12118371, 15059947, 15461668, 15528270, 16076840, 7491495, 7838153, 9528769]; CDK3 [PhosphoSite, REACH, SIGNOR; PMID 29156693, 26202215]; PRKDC [REACH, RLIMS-P, SIGNOR, Sparser; PMID 20219974, 23850489]; AKT1 [REACH, SIGNOR, Sparser; PMID 11108261, 23169992]; MAPK14 [HPRD, PhosphoNetworks, PhosphoSite, SIGNOR, phosphoELM; PMID 15879307]; CDK2 [HPRD, PhosphoSite, SIGNOR, phosphoELM; PMID 10428798]; MNAT1 [SIGNOR; PMID 10949034]; CHUK [HPRD, PhosphoSite, SIGNOR, Sparser, phosphoELM; PMID 15808510]; GTF2H2 [SIGNOR; PMID 10949034]; CCNA2 [SIGNOR; PMID 10428798]; CCNH [SIGNOR; PMID 10949034]; GTF2H2C+2 [SIGNOR; PMID 10949034]; GTF2H3 [SIGNOR; PMID 10949034]; ERCC3 [SIGNOR; PMID 10949034]; GTF2H5 [SIGNOR; PMID 10949034]; GTF2H1 [SIGNOR; PMID 10949034]; GTF2H4 [SIGNOR; PMID 10949034]; ERCC2 [SIGNOR; PMID 10949034]; DUSP22 [SIGNOR; PMID 17384676]; MAPK8 [HPRD, KEA, PhosphoSite, phosphoELM; PMID 17570479]; RPS6KA3 [HPRD, PhosphoSite, phosphoELM]; NLK [HPRD, PhosphoSite, phosphoELM]; MAPK6 [HPRD, PhosphoSite, phosphoELM]; MAPK4 [HPRD, PhosphoSite, phosphoELM]; MAPK7 [HPRD, PhosphoSite, phosphoELM]; MAPK15 [HPRD, PhosphoSite, phosphoELM]; MAPK9 [HPRD, PhosphoSite, phosphoELM]; MAPK10 [HPRD, PhosphoSite, phosphoELM]; RPS6KA5 [HPRD, PhosphoSite, phosphoELM]; RPS6KA4 [HPRD, PhosphoSite, phosphoELM]; RPS6KA2 [HPRD, PhosphoSite, phosphoELM]; RPS6KA6 [HPRD, PhosphoSite, phosphoELM]; RSKR [HPRD, PhosphoSite, phosphoELM]
- Phosphorylation at Ser167 by RPS6KA1 [HPRD, KEA, PhosphoSite, REACH, SIGNOR, Sparser, phosphoELM; PMID 11139588, 11432835, 11507039, 9528769, 7838153, 10411321, 21531565, 25336146, 30034315]; RPS6KA3 [HPRD, KEA, PhosphoSite, REACH, SIGNOR, Sparser, phosphoELM; PMID 11139588, 11432835, 11507039, 9528769, 17570479, 7838153, 19112174, 23936765]; AKT1 [HPRD, KEA, PhosphoSite, SIGNOR, phosphoELM; PMID 11139588, 11432835, 11507039, 17570479, 7838153, 9528769, 11108261]; AKT2 [HPRD, KEA, PhosphoSite, RLIMS-P, SIGNOR, phosphoELM; PMID 11139588, 11432835, 11507039, 9528769, 7838153]; CSNK2A1 [HPRD, KEA, PhosphoSite, phosphoELM; PMID 11139588, 11432835, 11507039, 7838153, 9528769]; RPS6KA2 [HPRD, KEA, PhosphoSite, phosphoELM; PMID 11139588, 11432835, 11507039, 7838153, 9528769]; CSNK2A2 [KEA; PMID 11139588, 11432835, 11507039, 7838153, 9528769]; RPS6KB1 [HPRD, PhosphoSite, REACH, SIGNOR, Sparser, phosphoELM; PMID 19925796, 23460185, 29128895, 7838153]; IKBKE [HPRD, PhosphoSite, REACH, RLIMS-P, SIGNOR, phosphoELM; PMID 19940156, 20863366, 23816933]; AURKA [PhosphoSite, SIGNOR, Sparser; PMID 24166501]; NLK [PhosphoSite]; RPS6KA5 [HPRD, PhosphoSite, phosphoELM]; RPS6KA4 [HPRD, PhosphoSite, phosphoELM]; RPS6KA6 [HPRD, PhosphoSite, phosphoELM]; RSKR [HPRD, PhosphoSite, phosphoELM]
- Phosphorylation at Tyr219 by ABL1 [PhosphoSite, SIGNOR, phosphoELM; PMID 20101225]; IGF1R [PhosphoSite]
- Phosphorylation at Ser236 by PRKACA [PhosphoSite, SIGNOR, phosphoELM; PMID 9891036]; PRKX [PhosphoSite, phosphoELM]; PRKY [PhosphoSite, phosphoELM]
- Methylation at Arg260 by PRMT1 [dbPTM; PMID 18657504]
- Phosphorylation at Ser282 by CSNK2A1 [PhosphoSite, SIGNOR, Sparser, phosphoELM; PMID 20043841, 26703694]
- Phosphorylation at Ser294 by MAPK14 [PhosphoSite, RLIMS-P; PMID 22431515]; CDK2 [PhosphoSite, SIGNOR; PMID 23390529]
- Phosphorylation at Ser305 by PAK1 [HPRD, KEA, PhosphoSite, REACH, RLIMS-P, SIGNOR, Sparser, phosphoELM; PMID 12374744, 15193262, 15178330, 16778166, 17604944, 18521086, 18755239, 19205871, 19557173, 20179234, 21893191, 22295213, 22595609, 24505617, 24529727, 25447917, 26554417, 26944939, 27003261, 28978098]; PAK4 [PhosphoSite, RLIMS-P, SIGNOR, Sparser; PMID 26554417, 30177834]; PRKACA [HPRD, PhosphoSite, SIGNOR, phosphoELM; PMID 15193262]; AURKA [PhosphoSite, SIGNOR, Sparser; PMID 24166501]; AKT1 [HPRD, PhosphoSite, phosphoELM]; TBK1 [PhosphoSite]
- Phosphorylation at Thr311 by MAPK14 [HPRD, KEA, NCI-PID, PhosphoSite, SIGNOR, phosphoELM; PMID 12138194]; MAPK3 [HPRD, PhosphoSite, phosphoELM]; MAPK1 [HPRD, PhosphoSite, phosphoELM]; NLK [HPRD, PhosphoSite, phosphoELM]; MAPK6 [HPRD, PhosphoSite, phosphoELM]; MAPK4 [HPRD, PhosphoSite, phosphoELM]; MAPK7 [HPRD, PhosphoSite, phosphoELM]; MAPK15 [HPRD, PhosphoSite, phosphoELM]; MAPK8 [HPRD, PhosphoSite, phosphoELM]; MAPK9 [HPRD, PhosphoSite, phosphoELM]; MAPK10 [HPRD, PhosphoSite, phosphoELM]
- Phosphorylation at Ser341 by CDK2 [PhosphoSite]
- Dephosphorylation at Tyr537 by PTPN3 [SIGNOR; PMID 26079946]; PTPN1 [DEPOD; PMID 7539106]; PTPN6 [DEPOD; PMID 7539106]
- Phosphorylation at Tyr537 by SRC [HPRD, KEA, Li2012, PhosphoSite, REACH, RLIMS-P, SIGNOR, Sparser, phosphoELM; PMID 7539106, 22865929, 25275301, 27472465, 30148069, 31015428, 32532126, 33316954, 9500442]; LCK [HPRD, KEA, PhosphoSite, REACH, SIGNOR, phosphoELM; PMID 7539106, 10571988, 10751636, 9500442]; TYR [dbPTM]
- Phosphorylation at Ser559 by CSNK2A1 [PhosphoSite, SIGNOR, Sparser, phosphoELM; PMID 20043841, 26703694]
- Binding partners, no direction known: ARID5A [IntAct, Lit-BM-17; PMID 15941852]; ARNT [HINT, HPRD; PMID 15837795, 9611253]; BAG1 [BioGRID, HPRD; PMID 8524784]; BCAR1 [BioGRID, HPRD; PMID 19331827, 15020686]; BCAS2 [HPRD, Lit-BM-17; PMID 15694360]; BTF3 [Lit-BM-17, SPIKE; PMID 18025262]; CALB1 [KEGG]; CARM1 [KEGG, Wang]; CDC25B [HPRD, Lit-BM-17; PMID 11689696]; CDKN1A [HINT, HPRD; PMID 15743834, 17911387]; CEBPB [BioGRID, HINT, HPRD; PMID 7651415, 9817600]; CHD9 [HPRD, SPIKE; PMID 16554032, 17145710]; CUEDC2 [DOMINO, HPRD, SPIKE; PMID 17347654]; DDX5 [HINT, HPRD, Lit-BM-17, SPIKE; PMID 10409727, 11250900, 12738788, 21182205, 19995069, 20308691, 20663877, 25604459]; DDX54 [HINT, HPRD, Lit-BM-17; PMID 12466272, 21182205]; DNTTIP2 [HPRD, Lit-BM-17; PMID 15047147]; ESR1 [BioGRID, DIP, HINT, HPRD, IntAct, Lit-BM-17, NetPath; PMID 12198596, 23159625, 18474858, 19022902, 10619402, 11265755, 11278577, 11437591, 11682626, 11937504, 11953755, 12554772, 13679575, 15548008, 15658851, 15728727, 15893725, 16648639, 17034120, 17283072, 17289385, 17468738, 17485205, 17584613, 17614275, 17662603, 17949766, 18344977, 18722117, 20348541, 20924370, 21182205, 22355136, 22517684, 22927406, 23524984, 24771768, 25260197, 25500867, 25790336, 26407012, 26836308, 26928945, 27107013, 27870835, 28032978, 28042045, 28296398, 28306507, 29562737, 29725689, 29739819, 29915250, 30489256, 30732944, 31311734, 31523967, 31620239, 31721572, 32551022, 32910656, 33177154, 34006920, 34251202, 34452998, 35575456, 35859859, 36516582, 36517522, 36727211, 37037140, 37871388, 38045063, 7735836, 8221895, 9338790, 9600906, 9875847, 10409727, 10567404, 23065768, 19117995, 20353944, 23576398, 19876927]; ESRRA [HINT, HPRD; PMID 12522104, 9395481, 9058380]; FLII [HINT, HPRD; PMID 14966289, 19720835]; FOXO4 [HPRD, SPIKE; PMID 11435445]; GADD45G [HPRD, SPIKE; PMID 10872826, 16713569]; GNAI1 [HPRD, Wang; PMID 11369763]; GRIP1 [HINT, IntAct, Lit-BM-17, SPIKE, Wang; PMID 17545996, 17932106, 9773983]; HDAC4 [BioGRID, HINT, Lit-BM-17; PMID 19893013, 16051668]; HSP90AA1 [BioGRID, HINT, HPRD, MPPI; PMID 11911945, 9151675, 9222609, 9115298]; HSP90AB1 [HINT, HPRD; PMID 36279628, 11795466]; HSPA4 [HINT, HPRD; PMID 20348541, 9222609, 15556606]; KAT5 [HINT, HPRD, InnateDB, Lit-BM-17; PMID 11591700, 22081016, 16260778, 17418098]; KMT2B [HPRD, SPIKE; PMID 16603732, 17145710]; LINC00312 [HPRD, Lit-BM-17; PMID 15474036]
- Binding partners, no direction known: MACROD1 [HINT, IntAct; PMID 17914104, 20035625]; MDM2 [HINT, HPRD, Lit-BM-17, SPIKE; PMID 10766163, 11178989, 17545634, 12897156, 16713569]; MED1 [HINT, HPRD, Lit-BM-17; PMID 10760302, 10770935, 11867769, 12738788, 15886699, 18391015, 9653119]; MTA2 [HINT, SPIKE; PMID 16645043, 18451880]; MYL6 [HINT, IntAct; PMID 21182205, 21217774]; NCOA3 [BioGRID, HINT, HPRD, IntAct, LMPID, Lit-BM-17, SPIKE; PMID 15145444, 17646391, 18484708, 20181721, 10490106, 11050174, 11353774, 11389589, 12554772, 12630920, 12714702, 14766010, 18645020, 19491275, 25728767, 9192892, 9346901, 9765300, 20086010, 15383283, 16331275, 16923966, 17158759, 20392877, 21182203, 26153859, 26166704, 26487511, 16713569]; NCOA6 [HINT, HPRD, Lit-BM-17, SPIKE; PMID 10567404, 10681503, 10866662, 11773444, 16794079, 26487511, 17145710]; NCOA7 [BioGRID, HINT, HPRD; PMID 11971969, 9259327]; NFKB1 [HINT, HPRD, InnateDB, IntAct; PMID 19350539, 7651415]; NR2F1 [HINT, HPRD, Lit-BM-17; PMID 12093745, 9395481]; PELP1 [Cui2007, HINT, HPRD, Wang; PMID 14963108, 21182205, 36351913, 11481323]; PIAS3 [DIP, HPRD; PMID 11117529]; PIK3CA [InnateDB, Wang; PMID 11029009]; PNRC2 [HINT, HPRD, Lit-BM-17, SPIKE; PMID 11574675, 15604093]; PPARGC1B [BioGRID, HINT, HPRD, Lit-BM-17; PMID 11854298, 17631495]; PPP1CC [Lit-BM-17, SPIKE; PMID 17274640, 17145710]; PPP5C [IntAct, Lit-BM-17, SPIKE; PMID 14764652]; PRDM2 [BioGRID, HPRD, Lit-BM-17; PMID 15282304, 10706618, 19746436]; PRMT2 [HINT, HPRD, IntAct, Lit-BM-17, SPIKE; PMID 12039952, 22093364, 17145710]; PSMC5 [HINT, HPRD; PMID 14702340, 8598193]; RAC3 [IntAct, Lit-BM-17; PMID 21217774]; RBM39 [HINT, HPRD, Lit-BM-17; PMID 11704680, 15694343, 21182205]; SAFB2 [HPRD, SPIKE; PMID 12660241]; SHC1 [HPRD, SPIKE, Wang; PMID 11773443, 16713569]; SMAD2 [BioGRID, CancerCellMap, HPRD, NetPath, SPIKE, Wang; PMID 11555647]; SMAD4 [CancerCellMap, HINT, HPRD, NetPath, SPIKE, Wang; PMID 11555647, 12576474]; SMARCE1 [HINT, HPRD; PMID 12145209, 16538531, 17363140]; SP1 [BioGRID, HINT, HPRD; PMID 15084343, 17656465, 10681512, 15705965, 16439465, 9328340, 9611253, 10446910, 15637147]; SP3 [HPRD, IntAct; PMID 10816575]; STAT5A [BioGRID, DOMINO, HINT, HPRD, SPIKE; PMID 11682624, 15304355]
- Binding partners, no direction known: STRN [HPRD, Wang; PMID 15569929]; TBP [BioGRID, HINT, HPRD, SPIKE; PMID 11595744, 9259327, 16713569]; TRAM1 [HINT, Lit-BM-17; PMID 11014206, 12612084]; TRPV5 [KEGG]; TSC2 [HINT, HPRD, InnateDB; PMID 15039427, 15851513]; TXNRD1 [BioGRID, ELM, LMPID, Lit-BM-17; PMID 15199063, 26389696]; UBE2I [BioGRID, HINT, HPRD, Lit-BM-17; PMID 15961505, 15666801]; UBE3A [BioGRID, DIP, HINT; PMID 16314411, 22865929, 9891052, 23542176, 31329371]; ZBTB16 [HPRD, SPIKE; PMID 14521715]; ZBTB17 [DIP, HPRD; PMID 11117529]

Intercellular roles and location: adhesion, cell adhesion, intracellular, plasma membrane, receptor, transmembrane
SIGNOR pathways: Oxytocin signaling
NetPath pathways: Androgen receptor (AR); Leptin; Notch; Prolactin; Transforming growth factor beta (TGF-beta) receptor
SignaLink pathways: Nuclear hormone receptor; TGF